The HEAT Repeat-containing Protein 5B (HEATR5B) Family (TC 9.B.465)
============================================================

Transporter Classification Database family. Class 9: Incompletely Characterized Transport Systems; subclass 9.B: Putative transport proteins.

The HEAT Repeat-containing Protein 5B (HEATR5B) Family HEATR5B is a component of clathrin-coated vesicles (Hirst et al. 2005. More specifically, it is a omponent of the aftiphilin/p200/gamma-synergin complex, which plays roles in AP1G1/AP-1-mediated protein trafficking including the trafficking of transferrin from early to recycling endosomes, and the membrane trafficking of furin and the lysosomal enzyme cathepsin D between the trans-Golgi network (TGN) and endosomes. It promotes association of Adaptor Protein 1 (AP1) with endosomal membranes independently of dynein. Thus, HEATR5B co-ordinates multiple events in AP1-based trafficking (Madan et al. 2023).